A mathematical model (Homo sapiens)

Compartments: nucleoplasm GO:0005654

Species
- ADP [nucleoplasm]: symbol species_113582; Reactome R-ALL-113582. Derived from a Reactome SimpleEntity. This is a small compound
- p-S15-TP53 Tetramer [nucleoplasm]: symbol species_349474; Reactome R-HSA-349474; UniProt P04637 TP53; Reactome R-MMU-349474; Reactome R-RNO-349474; Reactome R-CFA-349474; Reactome R-BTA-349474; Reactome R-SSC-349474; Reactome R-DRE-349474. Derived from a Reactome Complex. Here is Reactomes nested structure for this complex: (4xP04637). Reactome uses a nested structure for complexes, which cannot be fully represented in SBML Level 3 Version 1 core
- ATP [nucleoplasm]: symbol species_29358; Reactome R-ALL-29358. Derived from a Reactome SimpleEntity. This is a small compound
- TP53 Tetramer [nucleoplasm]: symbol species_3209194; Reactome R-HSA-3209194; UniProt P04637 TP53; Reactome R-MMU-3209194; Reactome R-RNO-3209194; Reactome R-CFA-3209194; Reactome R-BTA-3209194; Reactome R-SSC-3209194; Reactome R-DRE-3209194. Derived from a Reactome Complex. Here is Reactomes nested structure for this complex: (4xP04637). Reactome uses a nested structure for complexes, which cannot be fully represented in SBML Level 3 Version 1 core
- TP53RK [nucleoplasm]: symbol species_6784489; UniProt Q96S44 TP53RK; Reactome R-HSA-6784489; Reactome R-MMU-6784489; Reactome R-RNO-6784489; Reactome R-RNO-6784489-2; Reactome R-RNO-6784489-3; Reactome R-CFA-6784489; Reactome R-BTA-6784489. Derived from a Reactome EntityWithAccessionedSequence. This is a protein

Reactions
1. TP53RK phosphorylates TP53: 4 ATP [nucleoplasm] + TP53 Tetramer [nucleoplasm] => 4 ADP [nucleoplasm] + p-S15-TP53 Tetramer [nucleoplasm]
   catalyst: TP53RK [nucleoplasm]
   Reactome R-HSA-6805479, GO:0004674, EC 2.7.11.1, PMID 11546806, PMID 12914926
   The atypical protein serine/threonine kinase TP53RK (TP53-regulating kinase), also known as PRPK (p53-related protein kinase), phosphorylates TP53 (p53) on serine residue S15 (Abe et al. 2001, Facchin et al. 2003).

This is No parent pathway detected (SBML model, repository reactome/WebsiteAngular).

Organism: Homo sapiens

SBML generated from Reactome version 98 on 11/2/26, 2:22 PM using JSBML version 1.5.